Organism: Pelotomaculum thermopropionicum (strain DSM 13744 / JCM 10971 / SI)

Member: Glycerol-3-phosphate dehydrogenase [NAD(P)+], gene gpsA (PTH_1607), UniProt A5D1U4, EC 1.1.1.94
  dihydroxyacetone phosphate + NADH + H(+) => sn-glycerol 3-phosphate + NAD(+) [RHEA:11092]
  dihydroxyacetone phosphate + NADPH + H(+) => sn-glycerol 3-phosphate + NADP(+) [RHEA:11096]
  Location: Cytoplasm
  Evidence for the pathway: by sequence model

Pathway: glycerophospholipid metabolism (membrane lipid metabolism) in Pelotomaculum thermopropionicum (strain DSM 13744 / JCM 10971 / SI).
